EC 1.3.1.70: DELTA14-sterol reductase (BRENDA) (part 3 of 3)
Reaction: 4,4-dimethyl-5alpha-cholesta-8,24-dien-3beta-ol + NADP+ = 4,4-dimethyl-5alpha-cholesta-8,14,24-trien-3beta-ol + NADPH + H+

Storage:
- -80°C, 1 week, stable; Rattus norvegicus [Paik 1984]
- 4°C, overnight, 30% activity lost; Rattus norvegicus [Paik 1984]

Crystal structure:
- purified wild-type and mutant enzymes in complex with NADPH, hanging drop vapour diffusion method, mixing of protein solution containing 2 mM NADPH with reservoir solution containing 0.1 M Tris-HCl, pH 7.0, 0.2 M NH4Ac, and 30% v/v pentaerythritol ethoxylate, 5 days, 20°C, platinum-derivatives are obtained by soaking native crystals for 12 h in mother liquor plus 10 mg/ml K2Pt(NO2)4, X-ray diffraction structure determination and analysis at 2.74-4.3 A resolution, selenium-based single-wavelength anomalous dispersion, modeling; Methylotuvimicrobium alcaliphilum [Li 2015]

Cloning:
- 14-SR, DNA and amino acid sequence determination and analysis, expression pattern, overview; Oryctolagus cuniculus [Wang 2010]
- a Neurospora crassa enzyme-deficient erg-3 mutant strain mat a and a yeast erg-4 mutant strain AP2 cannot be complemented by expression of 6 chimeric enzyme mutants variants constructed from the enzyme encoded by gene TM7SF2 and the Neurospora crassa gene erg-3 encoded enzyme; Homo sapiens [Prakash 2002a]
- an enzyme-deficient erg-3 mutant strain mat a and a yeast erg-4 mutant strain AP2 cannot be complemented by expression of 6 chimeric enzyme mutants variants constructed from the enzyme encoded by erg-3 and the human gene TM7SF2 encoding the SR-1 protein; Neurospora crassa [Prakash 2002a]
- cDNA expression in COS-7 cells; Bos taurus [Roberti 2002]
- DNA and amino acid sequence determination and analysis of 2 mutants, i.e. TM7SF2 and LBR, with autosomal recessive HEM/Greenberg skeletal dysplasia expressing a defective, truncated enzyme; Homo sapiens [Waterham 2003]
- expressed in Saccharomyces cerevisiae; Candida albicans [Hata 2010]
- expression of LBR in COS-1 cells; Homo sapiens [Bennati 2006]
- gene erg24, DNA and amino acid sequence determination, subcloning in Escherichia coli strain DH5alpha, complementation of the enzyme-deficient Saccharomyces cerevisiae erg24 mutant strain AP2; Candida albicans [Jia 2002]
- gene TM7SF2, promoter analysis, the promoter contains a 5'-ATTGG-3' sequence, an inverted CCAAT-box, 14 bp upstream the -73/-64 SRE-like motif, and is a region responsible for promoter regulation by sterols and by coexpressed SREBP-2, expression analysis, overview; Homo sapiens [Schiavoni 2010]
- RT-PCR cloning; Bos taurus [Roberti 2002]
- sequence comparisons, recombinant FLAG-tagged enzyme expression in human HEK-293 cells, recombinant expression of His8-tagged, seleniummethionine-labeled wild-type and mutant enzymes in Escherichia coli strain C43(DE3); Methylotuvimicrobium alcaliphilum [Li 2015]
- sterol DELTA14-reductase mRNA expression in bovine tisssues, high levels in liver and brain; Bos taurus [Roberti 2002]
- TM7SF2 expression in COS-1 cells; Homo sapiens [Bennati 2006]
- TM7SF2 gene corresponds to DELTA14-SR, sterol DELTA14-reductase; Homo sapiens [Roberti 2002]
- wild-type ERG24 gene, wild-type C-14 reductase; Saccharomyces cerevisiae [Lorenz 1992]

Purification:
- partial; Saccharomyces cerevisiae [Bottema 1978, Baloch 1987]
- recombinant His8-tagged, seleniummethionine-labeled wild-type and mutant enzymes from Escherichia coli strain C43(DE3) by nickel affinity chromatography and gel filtration; Methylotuvimicrobium alcaliphilum [Li 2015]
- Sephadex columns to de-salt enzyme preparation: 5fold activation; Saccharomyces cerevisiae [Bottema 1978]
- solubilization with combined octylglucoside and sodium taurodeoxycholate system and partial purification; Rattus norvegicus [Paik 1984]

Application:
- agriculture (target for important antifungal agents for use in the control of plant diseases); Zea mays [Taton 1989]
- analysis (partial purified enzyme suitable for reconstitution studies, reconstitution of isolated, soluble enzymes involved in cholesterol biosynthesis from lanosterol); Rattus norvegicus [Paik 1984]
- pharmacology enzyme is a potential antifungal target site, development of antifungal compounds; Candida albicans [Jia 2002]

Names used:
- 14-dehydrocholesterol reductase; Homo sapiens [Capell-Hattam 2020]
- 14-SR; Oryctolagus cuniculus [Wang 2010]
- 3 beta-hydroxysterol-DELTA14-reductase; Mus musculus [Bartoli 2016]
- 3beta-hydroxysterol DELTA14-reductase; Homo sapiens, Mus musculus [Waterham 2003, Schiavoni 2010, Bartoli 2016]
- 3beta-hydroxysterol DELTA14-reductase (besides the endoplasmic reticulum 3beta-hydroxysterol DELTA14-reductase (C14SR) encoded by TM7SF2 gene, the lamin B receptor (LBR) of the inner nuclear membrane possesses 3beta-hydroxysterol DELTA14-reductase activity); Homo sapiens [Bennati 2006]
- C-14 reductase; Candida albicans, Arabidopsis thaliana [Hata 2010, Huang 2017]
- C-14 sterol reductase; Neurospora crassa [Hu 2018]
- C14-SR; Mus musculus, Homo sapiens [Bartoli 2016, Capell-Hattam 2020]
- C14-sterol reductase; Homo sapiens [Capell-Hattam 2020]
- C14SR; Homo sapiens, Methylotuvimicrobium alcaliphilum [Bennati 2006, Li 2015]
- DELTA14-reductase; Sus scrofa [Yamashita 2005]
- DHCR14; Homo sapiens [Capell-Hattam 2020]
- ERG 24 (ERG24 represents C-14 reductase); Saccharomyces cerevisiae [Lorenz 1992]
- ERG24; Saccharomyces cerevisiae, Candida albicans, Aspergillus fumigatus, Neurospora crassa [Shah Alam Bhuiyan 2007, Liang 2009, Li 2021, Hu 2018]
- ERG24 (ERG24 represents C-14 reductase); Saccharomyces cerevisiae [Lorenz 1992]
- erg24-1; Saccharomyces cerevisiae [Lorenz 1992]
- erg24A; Aspergillus fumigatus [Li 2021]
- erg24B; Aspergillus fumigatus [Li 2021]
- fackel; Arabidopsis thaliana [Huang 2017]
- FgERG24A; Fusarium graminearum [Liu 2011]
- FgERG24B; Fusarium graminearum [Liu 2011]
- FK; Arabidopsis thaliana [He 2003]
- fk-J3158; Arabidopsis thaliana [Huang 2017]
- integral membrane sterol reductase; Methylotuvimicrobium alcaliphilum [Li 2015]
- lamin B receptor; Homo sapiens [Bennati 2006]
- lamin-B receptor; Homo sapiens [Capell-Hattam 2020]
- LBR; Homo sapiens [Bennati 2006, Capell-Hattam 2020]
- MaSR1; Methylotuvimicrobium alcaliphilum [Li 2015]
- SR-1; Homo sapiens [Prakash 2002a]
- sterol C-14 reductase; Candida albicans, Homo sapiens, Neurospora crassa, Arabidopsis thaliana, Saccharomyces cerevisiae, Fusarium graminearum, Aspergillus fumigatus [Jia 2002, Prakash 2002a, Prakash 2002b, He 2003, Shah Alam Bhuiyan 2007, Liang 2009, Liu 2011, Li 2021]
- sterol DELTA14-reductase; Oryctolagus cuniculus [Wang 2010]
- TM7SF2; Mus musculus, Methylotuvimicrobium alcaliphilum, Homo sapiens [Bartoli 2016, Li 2015, Capell-Hattam 2020]

Organism:
- gene erg24; Candida albicans [Jia 2002]

References:
[Bottema 1978] Bottema, C.K.; Parks, L.W. DELTA14-Sterol reductase in Saccharomyces cerevisiae (1978), Biochim. Biophys. Acta, 531, 301-307.
[Paik 1984] Paik, Y.K.; Trzaskos, J.M.; Shafiee, A.; Gaylor, J.L. Microsomal enzymes of cholesterol biosynthesis from lanosterol. Characterization, solubilization, and partial purification of NADPH-dependent DELTA8,14-steroid 14-reductase (1984), J. Biol. Chem., 259, 13413-13423.
[Roberti 2002] Roberti, R.; Bennati, A.M.; Galli, G.; Caruso, D.; Maras, B.; Aisa, C.; Beccari, T.; Della Fazia, M.A.; Servillo, G. Cloning and expression of sterol DELTA14-reductase from bovine liver (2002), Eur. J. Biochem., 269, 283-290.
[Taton 1989] Taton, M.; Benveniste, P.; Rahier, A. Microsomal DELTA8,14-sterol DELTA14-reductase in higher plants. Characterization and inhibition by analogues of a presumptive carbocationic intermediate of the reduction reaction (1989), Eur. J. Biochem., 185, 605-614.
[Lorenz 1992] Lorenz, R.T.; Parks, L.W. Cloning, sequencing, and disruption of the gene encoding sterol C-14 reductase in Saccharomyces cerevisiae (1992), DNA Cell Biol., 11, 685-692.
[Baloch 1987] Baloch, R.I.; Mercer, E.I. Inhibition of sterol DELTA8 -> DELTA7-isomerase and DELTA14-reductase by fenpropimorph, tridemorph and fenpropidin in cell-free enzyme systems from Saccharomyces cerevisiae (1987), Phytochemistry, 26, 663-668.
[Waterham 2003] Waterham, H.R.; Koster, J.; Mooyer, P.; Noort Gv, G.; Kelley, R.I.; Wilcox, W.R.; Wanders, R.J.; Hennekam, R.C.; Oosterwijk, J.C. Autosomal recessive HEM/Greenberg skeletal dysplasia is caused by 3beta-hydroxysterol DELTA14-reductase deficiency due to mutations in the lamin B receptor gene (2003), Am. J. Hum. Genet., 72, 1013-1017.
[Jia 2002] Jia, N.; Arthington-Skaggs, B.; Lee, W.; Pierson, C.A.; Lees, N.D.; Eckstein, J.; Barbuch, R.; Bard, M. Candida albicans sterol C-14 reductase, encoded by the ERG24 gene, as a potential antifungal target site (2002), Antimicrob. Agents Chemother., 46, 947-957.
[Yamashita 2005] Yamashita, Y.; Nishibori, M.; Terada, T.; Isobe, N.; Shimada, M. Gonadotropin-induced DELTA14-reductase and DELTA7-reductase gene expression in cumulus cells during meiotic resumption of porcine oocytes (2005), Endocrinology, 146, 186-194.
[Prakash 2002a] Prakash, A.; Kasbekar, D.P. Genes encoding chimeras of Neurospora crassa erg-3 and human TM7SF2 proteins fail to complement Neurospora and yeast sterol C-14 reductase mutants (2002), J. Biosci., 27, 105-112.
[Prakash 2002b] Prakash, A.; Kasbekar, D.P. The sterol C-14 reductase encoded by the Neurospora crassa erg-3 gene: essential charged and polar residues identified by site-specific mutagenesis (2002), Mol. Genet. Genomics, 266, 787-795.
[He 2003] He, J.X.; Fujioka, S.; Li, T.C.; Kang, S.G.; Seto, H.; Takatsuto, S.; Yoshida, S.; Jang, J.C. Sterols regulate development and gene expression in Arabidopsis (2003), Plant Physiol., 131, 1258-1269.
[Bennati 2006] Bennati, A.M.; Castelli, M.; Della Fazia, M.A.; Beccari, T.; Caruso, D.; Servillo, G.; Roberti, R. Sterol dependent regulation of human TM7SF2 gene expression: role of the encoded 3beta-hydroxysterol DELTA14-reductase in human cholesterol biosynthesis (2006), Biochim. Biophys. Acta, 1761, 677-685.
[Shah Alam Bhuiyan 2007] Shah Alam Bhuiyan, M.; Eckstein, J.; Barbuch, R.; Bard, M. Synthetically lethal interactions involving loss of the yeast ERG24: the sterol C-14 reductase gene (2007), Lipids, 42, 69-76.
[Schiavoni 2010] Schiavoni, G.; Bennati, A.M.; Castelli, M.; Fazia, M.A.; Beccari, T.; Servillo, G.; Roberti, R. Activation of TM7SF2 promoter by SREBP-2 depends on a new sterol regulatory element, a GC-box, and an inverted CCAAT-box (2010), Biochim. Biophys. Acta, 1801, 587-592.
[Wang 2010] Wang, F.; Yang, J.; Wang, H.; Xia, G. Gonadotropin-regulated expressions of lanosterol 14alpha-demethylase, sterol DELTA14-reductase and C-4 sterol methyl oxidase contribute to the accumulation of meiosis-activating sterol in rabbit gonads (2010), Prostaglandins Other Lipid Mediat., 92, 25-32.
[Liang 2009] Liang, R.M.; CAO, YB.; Fan, K.H.; Xu, Y.; Gao, P.H.; Zhou, Y.J.; Tang, H.; Liu, H.T.; Jiang, Y.Y. 2-Amino-nonyl-6-methoxyl-tetralin muriate inhibits sterol C-14 reductase in the ergosterol biosynthetic pathway (2009), Acta Pharmacol. Sin., 30, 1709.
[Hata 2010] Hata, M.; Ishii, Y.; Watanabe, E.; Uoto, K.; Kobayashi, S.; Yoshida, K.; Otani, T.; Ando, A. Inhibition of ergosterol synthesis by novel antifungal compounds targeting C-14 reductase (2010), Med. Mycol., 48, 613-621.
[Liu 2011] Liu, X.; Fu, J.; Yun, Y.; Yin, Y.; Ma, Z. A sterol C-14 reductase encoded by FgERG24B is responsible for the intrinsic resistance of Fusarium graminearum to amine fungicides (2011), Microbiology, 157, 1665-1675.
[Bartoli 2016] Bartoli, D.; Piobbico, D.; Bellet, M.M.; Bennati, A.M.; Roberti, R.; Della Fazia, M.A.; Servillo, G. Impaired cell proliferation in regenerating liver of 3beta-hydroxysterol DELTA14-reductase (TM7SF2) knock-out mice (2016), Cell Cycle, 15, 2164-2173 .
[Li 2015] Li, X.; Roberti, R.; Blobel, G. Structure of an integral membrane sterol reductase from Methylomicrobium alcaliphilum (2015), Nature, 517, 104-107 .
[Huang 2017] Huang, B.; Qian, P.; Gao, N.; Shen, J.; Hou, S. Fackel interacts with gibberellic acid signaling and vernalization to mediate flowering in Arabidopsis (2017), Planta, 245, 939-950 .
[Li 2021] Li, Y.; Dai, M.; Zhang, Y.; Lu, L. The sterol C-14 reductase Erg24 is responsible for ergosterol biosynthesis and ion homeostasis in Aspergillus fumigatus (2021), Appl. Microbiol. Biotechnol., 105, 1253-1268 .
[Hu 2018] Hu, C.; Zhou, M.; Wang, W.; Sun, X.; Yarden, O.; Li, S. Abnormal ergosterol biosynthesis activates transcriptional responses to antifungal azoles (2018), Front. Microbiol., 9, 9-9 .
[Capell-Hattam 2020] Capell-Hattam, I.M.; Sharpe, L.J.; Qian, L.; Hart-Smith, G.; Prabhu, A.V.; Brown, A.J. Twin enzymes, divergent control The cholesterogenic enzymes DHCR14 and LBR are differentially regulated transcriptionally and post-translationally (2020), J. Biol. Chem., 295, 2850-2865 .